Compound: beta-Funaltrexamine
KEGG compound C18127
Also called: beta-FNA

Properties:
- Formula: C25H30N2O6
- Exact mass: 454.2104
- Mol weight: 454.51

Cross-references:
- CAS: 72782-05-9
- PubChem: 96024344
- NIKKAJI: J128.642K
